Hazardous Substances
Rattus norvegicus, Comparative Toxicogenomics Database, MeSH D015386

Hazardous Substances results in decreased activity of protein:
- Cyp19a1 (PMID 10667936)
